Regulated entity: Fukutin-FKRP-TMEM5 multienzyme complex
Type: complex
Organism: Homo sapiens
Identifier: SIGNOR-C650
Members: FKTN, FKRP, RXYLT1

Curated causal relations that act on it:
1. FKRP (Ribitol 5-phosphate transferase FKRP) is a component of Fukutin-FKRP-TMEM5 multienzyme complex (complex).
  Evidence (PMID 29477842; Homo sapiens): Functions of the dystroglycanopathy genes fukutin, fukutin-related protein (FKRP), and transmembrane protein 5 (TMEM5) were most recently identified; fukutin and FKRP are ribitol-phosphate transferases and TMEM5 is a ribitol xylosyltransferase. In this study, we show that fukutin, FKRP, and TMEM5 form a complex while maintaining each of their enzyme activities. Our data showed for the first time that endogenous fukutin and FKRP enzyme activities coexist with TMEM5 enzyme activity, and suggest the possibility that formation of this enzyme complex may contribute to specific and prompt biosynthesis of glycans that are required for dystroglycan function.
2. FKTN (Ribitol-5-phosphate transferase FKTN) is a component of Fukutin-FKRP-TMEM5 multienzyme complex (complex).
  Evidence (PMID 29477842; Homo sapiens): Functions of the dystroglycanopathy genes fukutin, fukutin-related protein (FKRP), and transmembrane protein 5 (TMEM5) were most recently identified; fukutin and FKRP are ribitol-phosphate transferases and TMEM5 is a ribitol xylosyltransferase. In this study, we show that fukutin, FKRP, and TMEM5 form a complex while maintaining each of their enzyme activities. Our data showed for the first time that endogenous fukutin and FKRP enzyme activities coexist with TMEM5 enzyme activity, and suggest the possibility that formation of this enzyme complex may contribute to specific and prompt biosynthesis of glycans that are required for dystroglycan function.
3. RXYLT1 (Ribitol-5-phosphate xylosyltransferase 1) is a component of Fukutin-FKRP-TMEM5 multienzyme complex (complex).
  Evidence (PMID 29477842; Homo sapiens): Functions of the dystroglycanopathy genes fukutin, fukutin-related protein (FKRP), and transmembrane protein 5 (TMEM5) were most recently identified; fukutin and FKRP are ribitol-phosphate transferases and TMEM5 is a ribitol xylosyltransferase. In this study, we show that fukutin, FKRP, and TMEM5 form a complex while maintaining each of their enzyme activities. Our data showed for the first time that endogenous fukutin and FKRP enzyme activities coexist with TMEM5 enzyme activity, and suggest the possibility that formation of this enzyme complex may contribute to specific and prompt biosynthesis of glycans that are required for dystroglycan function.